MNXR161236: Phospholipid: diacylglycerol acyltransferase (16:1(9Z)/20:5(5Z,8Z,11Z,14Z,17Z)/20:4(5Z,8Z,11Z,14Z))

Reaction: 1,2-Diacyl-sn-glycerol(16:1(9Z)/20:5(5Z,8Z,11Z,14Z,17Z)) + Phosphatidylethanolamine(16:0/20:4(5Z,8Z,11Z,14Z)) = Triacylglycerol (16:1(9Z)/20:5(5Z,8Z,11Z,14Z,17Z)/20:4(5Z,8Z,11Z,14Z)) + 1-hexadecanoyl-sn-glycero-3-phosphoethanolamine
Not balanced or not checked.
Compounds:
- 1,2-Diacyl-sn-glycerol(16:1(9Z)/20:5(5Z,8Z,11Z,14Z,17Z)) (MNXM1091529; biggM:12dgr1619Z205n3)
- Phosphatidylethanolamine(16:0/20:4(5Z,8Z,11Z,14Z)) (MNXM1093852; biggM:pe160204n6)
- Triacylglycerol (16:1(9Z)/20:5(5Z,8Z,11Z,14Z,17Z)/20:4(5Z,8Z,11Z,14Z)) (MNXM1094209; biggM:tag1619Z205n3204n6)
- 1-hexadecanoyl-sn-glycero-3-phosphoethanolamine (MNXM32511; chebi:73004), C21H44NO7P, charge 0, SMILES CCCCCCCCCCCCCCCC(=O)OC[C@@H](O)COP(=O)([O-])OCC[NH3+]

The same reaction in each source database:
- BiGG PLDAGAT_HDE_EPA_ARA_PE_10_c (Phospholipid: diacylglycerol acyltransferase (16:1(9Z)/20:5(5Z,8Z,11Z,14Z,17Z)/20:4(5Z,8Z,11Z,14Z))): 1-Acyl-sn-glycero-3-phosphoethanolamine (n-C16:0) + Triacylglycerol (16:1(9Z)/20:5(5Z,8Z,11Z,14Z,17Z)/20:4(5Z,8Z,11Z,14Z)) = 1,2-Diacyl-sn-glycerol(16:1(9Z)/20:5(5Z,8Z,11Z,14Z,17Z)) + Phosphatidylethanolamine(16:0/20:4(5Z,8Z,11Z,14Z))
